alaproclate
Homo sapiens, Comparative Toxicogenomics Database, MeSH C025293

Alaproclate results in decreased activity of protein:
- CYP1B1 (PMID 33814510)
